Reactions and enzymes of one metabolic pathway
1. decanoyl-[acyl-carrier protein] + 2 reduced ferredoxin [iron-sulfur] cluster + O2 + 2 H+ = dec-9-enoyl-[acyl-carrier protein] + 2 oxidized ferredoxin [iron-sulfur] cluster + 2 H2O
   enzyme: decanoyl-[acyl-carrier protein] acetylenase (EC 1.14.19.78); no enzyme assigned
   note: natural substrates, generic, protein
   ids: MetaCyc RXN-21396; BRENDA BR53221
2. dec-9-enoyl-[acyl-carrier protein] + 2 reduced ferredoxin [iron-sulfur] cluster + O2 + 2 H+ = dec-9-ynoyl-[acyl-carrier protein] + 2 oxidized ferredoxin [iron-sulfur] cluster + 2 H2O
   enzyme: no enzyme assigned; decanoyl-[acyl-carrier protein] acetylenase (EC 1.14.19.78)
   note: natural substrates, generic, protein
   ids: MetaCyc RXN-21397; BRENDA BR53222
3. ATP + decanoic acid + [acyl-carrier protein] = AMP + diphosphate + decanoyl-[acyl-carrier protein]
   enzyme: long-chain-fatty-acid-[acyl-carrier-protein] ligase (EC 6.2.1.20) [Escherichia coli K-12 aas; Arabidopsis thaliana AAE15]; medium-chain-fatty-acid-[acyl-carrier-protein] ligase (EC 6.2.1.47)
   note: natural substrates, generic, protein
   ids: MetaCyc RXN-21395; BRENDA BS216
Gene names in square brackets are Swiss-Prot proteins with that EC number.

Pathway: 9-decynoate biosynthesis (MetaCyc pathway; reactions matched in BKMS-react)